RHEA:73591: dUTP(in) + CTP(out) = dUTP(out) + CTP(in)

Left side:
- dUTP [dUTP(4−)] (inside): CHEBI:61555; formula C9H11N2O14P3, charge -4; SMILES O=c1ccn([C@H]2C[C@H](O)[C@@H](COP(=O)([O-])OP(=O)([O-])OP(=O)([O-])[O-])O2)c(=O)[nH]1
- CTP [CTP(4−)] (outside): CHEBI:37563; formula C9H12N3O14P3, charge -4; SMILES Nc1ccn([C@@H]2O[C@H](COP(=O)([O-])OP(=O)([O-])OP(=O)([O-])[O-])[C@@H](O)[C@H]2O)c(=O)n1
Right side:
- dUTP [dUTP(4−)] (outside): CHEBI:61555; formula C9H11N2O14P3, charge -4; SMILES O=c1ccn([C@H]2C[C@H](O)[C@@H](COP(=O)([O-])OP(=O)([O-])OP(=O)([O-])[O-])O2)c(=O)[nH]1
- CTP [CTP(4−)] (inside): CHEBI:37563; formula C9H12N3O14P3, charge -4; SMILES Nc1ccn([C@@H]2O[C@H](COP(=O)([O-])OP(=O)([O-])OP(=O)([O-])[O-])[C@@H](O)[C@H]2O)c(=O)n1
Reaction SMILES (left to right): O=C1C=CN([C@H]2C[C@H](O)[C@@H](COP(=O)([O-])OP(=O)([O-])OP(=O)([O-])[O-])O2)C(=O)N1.NC1=NC(=O)N([C@@H]2O[C@H](COP(=O)([O-])OP(=O)([O-])OP(=O)([O-])[O-])[C@@H](O)[C@H]2O)C=C1>>O=C1C=CN([C@H]2C[C@H](O)[C@@H](COP(=O)([O-])OP(=O)([O-])OP(=O)([O-])[O-])O2)C(=O)N1.NC1=NC(=O)N([C@@H]2O[C@H](COP(=O)([O-])OP(=O)([O-])OP(=O)([O-])[O-])[C@@H](O)[C@H]2O)C=C1
Status: approved, transport across a membrane, chemically balanced.

Enzymes curated in Swiss-Prot (2 proteins, 2 organisms):
- Homo sapiens (Human): SLC25A36, Solute carrier family 25 member 36 (Q96CQ1; experimental; PMID:25320081)
- Mus musculus (Mouse): Slc25a36, Solute carrier family 25 member 36 (Q922G0; by similarity)

Literature: PMID:25320081
